CPD-12107 (cpd23242) in ModelSEED biochemistry

Synonyms: a protein with LPXT carboxyl end attached to a pentaglycine cross-bridge of peptidoglycan

MetaCyc CPD-12107

Formed in:
- CPD-12106 + Protein-with-LPXTG-motif <=> Glycine + CPD-12107 (rxn21435, EC 3.4.22.70)
- H2O + CPD-12106 + Protein-with-LPXTG-motif <=> CPD-12107 + Protein-With-N-Terminal-Gly (rxn47396, EC 3.4.22.70)